Gpx5 (MGI:MGI:104886)
Organism: Mus musculus
Type: Gene Ontology causal activity model

Annotated activities:
- Gpx5 acts causally upstream of or within cellular response to oxidative stress (occurs in cauda epididymis) [mutant phenotype: PMID 19546506]
- Gpx5 acts causally upstream of or within cellular response to oxidative stress (occurs in germ cell of testis) [mutant phenotype: PMID 19546506]
Other statements:
- Gpx5 (located in extracellular region) [direct assay: PMID 12211066]
- Gpx5 (located in sperm plasma membrane) [direct assay: PMID 12211066]